Organism: Staphylococcus aureus (strain JH9)

Sub-pathway: L-glutamate from L-proline
Step 2 of 2: 1-pyrroline-5-carboxylate dehydrogenase, gene rocA (SaurJH9_2576), UniProt A5IVY0, EC 1.2.1.88
  L-glutamate 5-semialdehyde + NAD(+) + H2O = L-glutamate + NADH + 2 H(+) [RHEA:30235]
  Function: Oxidizes L-glutamate 5-semialdehyde (the open-chain tautomer of 1-pyrroline-5-carboxylate/P5C) to L-glutamate in the second step of proline degradation.
  Evidence for the pathway: by sequence model

Pathway: L-proline degradation into L-glutamate (amino-acid degradation) in Staphylococcus aureus (strain JH9).
